Candidate Homo sapiens genes, from OCR of the figure and alias matching: IFNAR2, IFNAR1, JAK1, TYK2, STAT1, STAT2, CGAS, IRF9, MAVS, TBK1, IRF3, MX2, IFIT1

Caption: Activation of the cytosolic nucleotide sensing pathways and induction of type I interferon responses. Following viral entry, genomic nucleic acids such as single-stranded RNA (ssRNA), double-stranded RNA (dsRNA), and double-stranded DNA (dsDNA) are released into the cytoplasm. RIG-I and MDA5 detect ssRNA and dsRNA, leading to activation of the adaptor protein MAVS. Cytosolic DNA is recognized by cGAS, which synthesizes cyclic GMP–AMP (cGAMP), a second messenger that activates STING. Upon activation of either MAVS or STING, TBK1 phosphorylates IRF3, initiating the production of type I interferons (IFN-Is). Secreted IFN-Is bind to the type I interferon receptor (IFNAR), activating the JAK–STAT signaling cascade. Phosphorylated STAT1 and STAT2 form a heterodimer that complexes with IRF9 to assemble the ISGF3 complex, which translocates into the nucleus to drive the transcription of interferon-stimulated genes (ISGs)
Paper: The diverse interaction of metabolism, immune response, and viral pathogens. Toshio Kanno, et al. Front Immunol. 2025;16(NA). PMC12339340, F1
Pathway figure: Activation of the cytosolic nucleotide sensing pathways and induction of type I interferon responses
